Detailed schematic indicating relevant enzymes and chemical intermediates in the morphine biosynthetic pathway
Endogenous Morphine/Nitric Oxide-Coupled Regulation of Cellular Physiology and Gene Expression: Implications for Cancer Biology. George B. Stefano, et al. Semin Cancer Biol. ;18(3):199-210. PMC2432462, F1

Candidate Homo sapiens genes, from OCR of the figure and alias matching: LYST, CYP2D6
